rRNA-binding
Organism: Homo sapiens
Source: UniProt keyword, keyword

Members (28):
- CAVIN1, DDX28, DDX55, EMG1, ERAL1, FASTKD2, FASTKD5, IMP3, KDM2B, MAP3K20, MRPS17, MRPS27, NOL12, NSUN4, PTCD3, RCC1L, RPF1, RPL11, RPL23A, RPL37, RPL5, RPL8, RPS11, RPS18, RPS4X, RPS4Y1, RPS4Y2, RPS9